Organism: Mus musculus

Receptors in cell-cell communication lists:
1. Icam4 (Intercellular adhesion molecule 4): listed by Baccin 2020; most lists have ligand and receptor the other way round; membrane ligand; curators' verdict: correct; PMID 23417980

Ligand: Rhag
Protein name: Ammonium transporter Rh type A